# NtrC regulon

Organism: Oceanobacter sp. RED65
Source: RegPrecise 3
Regulator type: Transcription factor
Regulation mode: activator (repressor)
Size: 14 genes in 4 operons
Method: comparative genomics reconstruction; positions are relative to the first gene's start codon

Regulated operons:
- PF09694-glnK-amtB. Sites: TGTTCTATTTTGGTGCT at -316 (score 4.3); TGCAACAAAATAGAGCT at -245 (score 4.3). Genes: PF09694 (RED65_07244): Conserved hypothetical protein, nitrogen assimilation associated; glnK (RED65_07249): Nitrogen regulatory protein P-II; amtB (RED65_07254): Ammonium transporter.
- ntrB-ntrC. Site: CGCACTATTTTGGTGCT at -240 (score 5.3). Genes: ntrB (RED65_16396): Nitrogen regulation protein NR(II) (EC 2.7.3.-); ntrC (RED65_16401): Nitrogen regulation protein NR(I), Fis family.
- glnA. Sites: TGCACTTTTATGGTGCG at -245 (score 5.2); TGCACAACCTGAGTGCA at -215 (score 4.4). Genes: glnA (RED65_16381): Glutamine synthetase type I (EC 6.3.1.2).
- ureD-ureA-ureB-ureC-ureE-ureF-ureG-ureJ. Site: TGCACCTTCGTGGTGCG at -65 (score 4.8). Genes: ureD (RED65_07204): Urease accessory protein, UreD; ureA (RED65_07209): Urease, gamma subunit (EC 3.5.1.5); ureB (RED65_07214): Urease, beta subunit (EC 3.5.1.5); ureC (RED65_07219): Urease, alpha subunit (EC 3.5.1.5); ureE (RED65_07224): Urease accessory protein, UreE; ureF (RED65_07229): Urease accessory protein, UreF; ureG (RED65_07234): Urease accessory protein, UreG; ureJ (RED65_07239): Urease accessory protein, UreJ.

Biological process: Nitrogen assimilation
Effector: Phosphorylated NtrB, signal histidine kinase
Regulator family: Fis
Regulator locus tag: RED65_16401
Regulog: NtrC - Oceanospirillales/Alteromonadales
